A KEGG ortholog group

Reactions catalysed:
ATP + Meromycolic acid + Acyl-carrier protein <=> AMP + Diphosphate + Meromycoloyl-[acp Pks13] (R13274)

Pathways:
Mycolic acid biosynthesis (map00074)
Metabolic pathways (map01100)
Biosynthesis of secondary metabolites (map01110)

Modules:
Mycolic acid biosynthesis, meromycolic acid + alpha-carboxyacyl-CoA + trehalose => TMM => TDM/mAGP/GMM (M00887)

Functional classification:
KEGG Orthology (KO) > Brite Hierarchies > Protein families: metabolism > Lipid biosynthesis proteins
Lipid biosynthesis proteins > Acyl-AMP ligase > Fatty acyl-AMP ligase (FAAL)

Name of this ortholog: fatty acyl-AMP ligase FadD32
KEGG ortholog K12428
Symbol: fadD32
EC: 6.2.1.-

Genes in model organisms:
Mycobacterium tuberculosis H37Rv: fadD32

Cross-references:
COG: COG0318

References:
Leger M et al. The dual function of the Mycobacterium tuberculosis FadD32 required for mycolic acid biosynthesis. Chem Biol 16:510-9 (2009) doi:10.1016/j.chembiol.2009.03.012
